PIP4K2C: innate immunity interactions
Curated in InnateDB. Organism: Homo sapiens.

APP interacts with PIP4K2C (physical association). protein array, PMID 21832049
ZRANB2 interacts with PIP4K2C (physical association). anti tag coimmunoprecipitation, epithelial cell, embryonic kidney cell line, PMID 26186194